Category: Tem/Trm cytotoxic T cells
Organism: Homo sapiens
Source: CellTypist, cell subtype

Members (10):
- CCL5, CD8A, CD8B, CMC1, CST7, GZMA, GZMK, NKG7, SH2D1A, YBX3